# TSC22 domain family protein 4
KEGG ortholog K29055
Symbol: TSC22D4

Genes in model organisms:
  Homo sapiens (human): TSC22D4-C7ORF61, TSC22D4
